Phenazine biosynthesis in Burkholderia lata (strain ATCC 17760 / DSM 23089 / LMG 22485 / NCIMB 9086 / R18194 / 383)

Class: Antibiotic biosynthesis

Member: Dihydrophenazinedicarboxylate synthase, gene phzG (Bcep18194_B1572), UniProt Q396C5, EC 1.10.3.16
  (1R,6R)-1,4,5,5a,6,9-hexahydrophenazine-1,6-dicarboxylate + O2 => (1R,10aS)-1,4,10,10a-tetrahydrophenazine-1,6-dicarboxylate + H2O2 [RHEA:49888] PMID:23897464
  (1R,10aS)-1,4,10,10a-tetrahydrophenazine-1,6-dicarboxylate + O2 => (5aS)-5,5a-dihydrophenazine-1,6-dicarboxylate + H2O2 [RHEA:49892] PMID:23897464
  (1R,10aS)-1,4,10,10a-tetrahydrophenazine-1-carboxylate + O2 => (10aS)-10,10a-dihydrophenazine-1-carboxylate + H2O2 [RHEA:49940] PMID:23897464
  (1R)-1,4,5,10-tetrahydrophenazine-1-carboxylate + O2 => (10aS)-10,10a-dihydrophenazine-1-carboxylate + H2O2 [RHEA:49948] PMID:23897464
  Cofactors: FMN
  Function: Involved in the biosynthesis of the antibiotic phenazine, a nitrogen-containing heterocyclic molecule having important roles in virulence, competition and biological control (PubMed:23897464). Catalyzes several oxidations in the terminal steps of core phenazine biosynthesis. It oxidizes both hexahydrophenazine-1,6-dicarboxylic acid (HHPDC) and tetrahydrophenazine-1-carboxylic acid (THPCA) and thereby contributes to the generation of both phenazine-1,6-dicarboxylic acid (PDC) and phenazine-1-carboxylic acid (PCA). It synthesizes phenazines in their reduced form, which are the likely end products in vivo (PubMed:23897464).
  Evidence for the pathway: experimental (PMID:23897464)
